IL11: innate immunity interactions
Curated in InnateDB. Organism: Homo sapiens.

- FOSL1 physically interacts with IL11 (physical interaction). electrophoretic mobility supershift assay, alveolar cell, PMID 9488674
- FOSL2 physically interacts with IL11 (physical interaction). electrophoretic mobility supershift assay, alveolar cell, PMID 9488674
- IL11 interacts with MAGEA11 (physical association). two hybrid, PMID 16189514
- IL11 physically associates with IL11 (physical association). coimmunoprecipitation, PMID 8940087
- IL11RA physically interacts with IL11 (physical interaction). coimmunoprecipitation, PMID 8940087
- IL6ST interacts with IL11 (physical association). experimental interaction detection, PMID 8360477; coimmunoprecipitation, PMID 9560294
- JUN interacts with IL11 (physical association). electrophoretic mobility supershift assay, alveolar cell, PMID 9488674; cross-linking study, PMID 15546613
- JUND physically interacts with IL11 (physical interaction). electrophoretic mobility supershift assay, alveolar cell, PMID 9488674